EC 1.17.1.4: xanthine dehydrogenase (BRENDA) (part 4 of 9)
Reaction: xanthine + NAD+ + H2O = Urate + NADH + H+
Function in Gallus gallus: physiological function (xanthine oxidoreductase catalyzes the oxidation of hypoxanthine to xanthine or xanthine to uric acid in the metabolic pathway of purine degradation) [Nishino 2008]; evolution (XDHs are widely distributed in all eukarya, bacteria and archaea domains, phylogenetic analysis) [Wang 2016]; the chicken XDH cannot be converted to oxidase form by neither proteolytic cleavage nor oxidation of specific cysteine residues [Wang 2016]; physiological function (XDHs play significant roles in various cellular processes, including purine catabolism and production of reactive oxygen species (ROS) and nitric oxide (NO) in both physiological and pathological contexts) [Wang 2016]
Localisation in Gallus gallus: cytosol (subcellular fractionation) [Coolbear 1981]
Source tissue in Gallus gallus: liver [Irie 1984, Schopfer 1988, Rajagopalan 1967, Della Corte 1972, Coolbear 1981, Tramper 1979, Khobragade 2008, Carro 2009a]; intestine [Carro 2009a]; kidney [Carro 2009a, Settle 2012]; pancreas [Carro 2009a, Carro 2009b]; breast muscle (low enzyme activity) [Carro 2009b]; heart (low enzyme activity) [Carro 2009b]; intestine (high enzyme activity) [Carro 2009b]; kidney (high enzyme activity) [Carro 2009b]; liver (high enzyme activity) [Carro 2009b]; lung (low enzyme activity) [Carro 2009b]; enzyme tissue distribution, no age-dependent differences, overview [Carro 2009b]; liver (XOR activity reduced by allopurinol treatment. Birds fed with inosine and allopurinol show lower total XOR activity in liver but no effect in kidney) [Settle 2012]; plasma [Settle 2012]
Subunits in Gallus gallus: dimer [Bruguera 1988]; dimer (alpha1, 1 * 155000 + beta1, 1 * 135000, SDS-PAGE) [Irie 1984]; structural comparison of xanthine dehydrogenase and xanthine oxidase, EC 1.17.3.2, overview [Nishino 2008]; homodimer (the enzyme exists as (alpha)2 form) [Wang 2016]
Molecular weight in Gallus gallus: 135000 Da (alpha1, 1 * 155000 + beta1, 1 * 135000, SDS-PAGE) [Irie 1984]; 155000 Da (alpha1, 1 * 155000 + beta1, 1 * 135000, SDS-PAGE) [Irie 1984]; 300000 Da (native gel electrophoresis) [Irie 1984]; 300000 Da (sedimentation equilibrium measurements) [Rajagopalan 1967]
pH optimum in Gallus gallus: 7.5 [Khobragade 2008]; 7.8 (assay at) [Carro 2009a, Settle 2012]; 8.2 [Carro 2009b]
pH range in Gallus gallus: 7.2-8.7 [Carro 2009b]
Temperature optimum in Gallus gallus: 30 °C [Tramper 1979]; 40 °C [Khobragade 2008]; 41 °C (assay at) [Carro 2009a, Settle 2012]; 41 °C [Carro 2009b]
Temperature range in Gallus gallus: 25-41 °C [Carro 2009b]
Thermal stability in Gallus gallus: 4 °C (free enzyme, half-life: 18 days, immobilized enzyme, half-life: 88 days) [Tramper 1979]
Stability in Gallus gallus: subunit alpha more sensitive to SDS-heat treatment [Irie 1984]
Cloning in Gallus gallus: gene xdh, sequence comparisons and phylogenetic analysis [Wang 2016]
Purification in Gallus gallus: to homogeneity, chromatography techniques [Bruguera 1988, Irie 1984, Rajagopalan 1967, Tramper 1979]; immobilized on n-octylamine-substituted Sepharose 4B [Tramper 1979]; purification of native XDH [Wang 2016]
Application in Gallus gallus: synthesis (immobilized xanthine dehydrogenase for use in organic synthesis) [Tramper 1979]; environmental protection (XDHs can find applications in environmental degradation of pollutants like aldehydes and industrial application in nucleoside drugs like ribavirin) [Wang 2016]
Names used in Gallus gallus: xanthine oxidoreductase [Carro 2009a, Nishino 2008, Carro 2009b, Settle 2012]; XOR [Carro 2009a, Nishino 2008, Carro 2009b, Settle 2012]; XDH [Nishino 2008, Wang 2016]

Protein in Homo sapiens: studied in [Wajner 1988, Wright 1993, Benboubetra 2004, Yamaguchi 2007, Omura 2007, Le 2008, Fini 2008, Nishino 2008, Taibi 2009, Taibi 2008, Wang 2016]; dehydrogenase activity predominant form [Wajner 1989]; XDH (P47989) [Godber 2005]
Reaction and mechanism in Homo sapiens: xanthine + NAD+ + H2O = urate + NADH + H+ (reaction mechanism with substrate all-trans-retinol, overview) [Taibi 2008]
Natural substrates and products in Homo sapiens: xanthine + NAD+ + H2O <=> urate + NADH [Wajner 1988, Wajner 1989]; xanthine oxidoreductase plays a physiological role in milk equal in importance to its catalytic function as an enzyme [Godber 2005]; hypoxanthine + NAD+ + H2O -> xanthine + NADH + H+ [Nishino 2008]; xanthine dehydrogenase, XDH, can be converted to xanthine oxidase, XO, by a highly sophisticated mechanism, overview. The transition seems to involve a thermodynamic equilibrium between XDH and XO, disulfide bond formation or proteolysis can then lock the enzyme in the XO form. XDH and XO forms are in a thermodynamic equilibrium with a relatively low energy barrier between the two forms [Nishino 2008]; xanthine + NAD+ + H2O -> urate + NADH + H+ [Nishino 2008, Taibi 2008, Wang 2016]; xanthine dehydrogenase is the native form of xanthine oxidase, EC 1.17.3.2, conversion causes a loss of the NAD+ binding activity and of the retinol oxidation activity, the conversion with conformational changes is reversible, except for alteration due to proteolytic cleavage [Taibi 2008]
Substrates and products in Homo sapiens: xanthine + NAD+ + H2O -> urate + NADH [Benboubetra 2004]; hypoxanthine + NAD+ + H+ + O2- + H2O -> xanthine + NADH + H2O2 [Yamaguchi 2007]; xanthine + NAD+ + H2O -> urate + NADH + H+ [Yamaguchi 2007]; The enzyme catalyzes the oxidation of purines, pterin and aldehydes with NAD+ or NADP+ as electron acceptor, and in some species can be transformed to xanthine oxidase (EC 1.17.3.2, XOD) capable of utilizing oxygen as the electron acceptor [Wang 2016]
Cofactors in Homo sapiens: NAD+ [Wajner 1988, Wajner 1989, Nishino 2008, Taibi 2009, Taibi 2008, Wang 2016]; NADH [Wajner 1988, Wajner 1989]; FAD (1 mol per mol of subunit) [Godber 2005]; molybdopterin (0.09 molecules per subunit) [Godber 2005]; FAD [Nishino 2008]; molybdenum cofactor (structure-function analysis, mechanism, overview) [Nishino 2008]; FAD (a molybdenum-containing flavoprotein) [Wang 2016]; molybdenum cofactor (a molybdenum-containing flavoprotein) [Wang 2016]; cofactor domain amino acid sequence comparisons, overview. XDH consists of 3 redox center domains, XDH consists of 3 redox center domains, one of which contains 2 distinct iron-sulfur clusters ([2Fe-2S]), another that includes a flavin adenine dinucleotide (FAD), and a third that incorporates a sulfurated molybdenum cofactor (Moco). The [2Fe-2S] domain is more conserved than the Moco domain, and the FAD domain is the least conserved one between different species [Wang 2016]; [2Fe-2S]-center (XDH consists of 3 redox center domains, one of which contains 2 distinct iron-sulfur clusters ([2Fe-2S])) [Wang 2016]
Metals and ions in Homo sapiens: Iron (enzyme is about 30% deficient in iron-sulfur centers on basis of UV/vis and CD spectra) [Godber 2005]; Molybdenum (0.04 atoms per subunit) [Godber 2005]; Fe2+ (in the [2Fe-2S] center) [Wang 2016]; Molybdenum (a molybdenum-containing flavoprotein) [Wang 2016]
Activators (+) in Homo sapiens: cellular retinol binding protein (CRBP and CRABP, strictly dependent on) [Taibi 2008]
Inhibitors (-) in Homo sapiens: 4-(5-pyridin-4-yl-1H-[1,2,4]triazol-3-yl) pyridine-2-carbonitrile (i.e. FYX-051, inhibition of xanthine oxidoreductase. In vivo, the inhibitor is modified by N1- and N2-glucuronidation, mainly catalyzed by UDP-glucuronosyltransferase UGT1A9) [Omura 2007]; allopurinol (inhibition of xanthine oxidoreductase also suppresses high tidal volume mechanical ventilation-induced alveolar apoptosis) [Le 2008]; 17beta-estradiol (inhibition of enzyme activity in malignant and non-malignant mammary epithelial cells) [Taibi 2009]; oxypurinol (complete inhibition at 0.004 mM) [Taibi 2008]
KM in Homo sapiens: 0.00252 mM for NAD+ (pH 7.2, 25°C) [Benboubetra 2004]; 0.00774 mM for xanthine (pH 7.2, 25°C) [Benboubetra 2004]; 0.0088 mM for hypoxanthine (wild-type, pH 8.5, 25°C) [Yamaguchi 2007]; 0.0088 mM for xanthine (wild-type, pH 8.5, 25°C) [Yamaguchi 2007]; 0.072 mM for xanthine (mutant E803V, pH 8.5, 25°C) [Yamaguchi 2007]; 0.072 mM for hypoxanthine (mutant R881M, pH 8.5, 25°C) [Yamaguchi 2007]; kinetics in presence and absence of cellular retinol binding proteins, apo-CRBP and apo-CRABP, overview [Taibi 2008]
kcat in Homo sapiens: 0.33 s-1 for hypoxanthine (mutant R881M, pH 8.5, 25°C) [Yamaguchi 2007]; 0.99 s-1 for xanthine (wild-type, pH 8.5, 25°C) [Yamaguchi 2007]; 1.35 s-1 for xanthine (mutant E803V, pH 8.5, 25°C) [Yamaguchi 2007]; 18.33 s-1 for xanthine (wild-type, pH 8.5, 25°C) [Yamaguchi 2007]; 30 s-1 for hypoxanthine (wild-type, pH 8.5, 25°C) [Yamaguchi 2007]
Specific activity in Homo sapiens: 0.06 µmol/min/mg (substrate xanthine, pH 7.2, 25°C) [Benboubetra 2004]; 0.29 µmol/min/mg (substrate NAD+, pH 7.2, 25°C) [Benboubetra 2004]
Function in Homo sapiens: physiological function (xanthine oxidoreductase catalyzes the oxidation of hypoxanthine to xanthine or xanthine to uric acid in the metabolic pathway of purine degradation) [Nishino 2008]; malfunction (the retinoic acid deficiency in breast tumour epithelial cells has been ascribed to an insufficient expression of either the enzyme(s) involved in its biosynthesis or the cellular retinol binding protein or both, overview) [Taibi 2009]; evolution (XDHs are widely distributed in all eukarya, bacteria and archaea domains, phylogenetic analysis) [Wang 2016]; physiological function (XDHs play significant roles in various cellular processes, including purine catabolism and production of reactive oxygen species (ROS) and nitric oxide (NO) in both physiological and pathological contexts) [Wang 2016]
Expression in Homo sapiens: down-regulated (downregulation of enzyme expression in malignant and non-malignant mammary epithelial cells by 17beta-estradiol) [Taibi 2009]
Localisation in Homo sapiens: cytosol (100000 x g supernatant, cerebral cortex, liver) [Wajner 1989]; microsome [Omura 2007]; cytosol [Nishino 2008, Taibi 2009]; cytosol (immunohistochemic determination) [Taibi 2008]
Source tissue in Homo sapiens: adrenal gland [Wajner 1988, Wajner 1989]; cerebellum (high rate of dehydrogenase activity) [Wajner 1988, Wajner 1989]; cerebral cortex (high rate of dehydrogenase activity) [Wajner 1988, Wajner 1989]; heart (high rate of dehydrogenase activity) [Wajner 1988, Wajner 1989]; kidney [Wajner 1988, Wajner 1989]; liver (high oxidase and reductase activities at nearly the same rates) [Wajner 1988, Wajner 1989]; placenta (very low oxidase and dehydrogenase activities) [Wajner 1988, Wajner 1989]; pons (high rate of dehydrogenase activity) [Wajner 1988, Wajner 1989]; skeletal muscle (low oxidase activity) [Wajner 1988, Wajner 1989]; spleen [Wajner 1988, Wajner 1989]; small intestine [Wajner 1989]; liver [Wright 1993, Yamaguchi 2007, Omura 2007, Nishino 2008]; lung [Wright 1993]; pancreas [Wright 1993]; skeletal muscle [Wright 1993]; milk [Benboubetra 2004, Godber 2005]; intestine [Omura 2007]; alveolus (xanthine oxidoreductase is activated in a p38 MAP kinase-dependent manner following high tidal volume mechanical ventilation and is involved in resulting increased alveolar cell apoptosis) [Le 2008]; HB4a cell [Fini 2008]; MCF-10A cell (high level of xanthine oxidoreductase) [Fini 2008]; MCF-7 cell [Fini 2008]; MDA-MB-231 cell [Fini 2008]; breast tumor cell [Taibi 2009]; mammary gland (constitutive expression and high activity of XDH in non-malignant cells) [Taibi 2009]; MCF-7 cell (low XDH expression and activity) [Taibi 2009]; MDA-MB-231 cell (low XDH expression and activity) [Taibi 2009]; epithelium (mammary epithelial cell line) [Taibi 2008]; mammary gland [Taibi 2008]
Variants in Homo sapiens: E803V (almost complete loss of activity with hypoxanthine, weak activity with xanthine, significant aldehyde oxidase activity) [Yamaguchi 2007]; R881M (almost complete loss of activity with xanthine, weak activity with hypoxanthine, significant aldehyde oxidase activity) [Yamaguchi 2007]; E803V (very low steady-state activity towards xanthine or hypoxanthine, loss of hydrogen bonding with one of these residues greatly influences the electron transfer process to the molybdenum center, changing the rate-limiting step in the reductive half-reaction) [Nishino 2008]; R881M (very low steady-state activity towards xanthine or hypoxanthine, loss of hydrogen bonding with one of these residues greatly influences the electron transfer process to the molybdenum center, changing the rate-limiting step in the reductive half-reaction) [Nishino 2008]
Subunits in Homo sapiens: x * 147782, calculation from sequence of cDNA [Wright 1993]; x * 148000, MALDI-TOF [Godber 2005]; structural comparison of xanthine dehydrogenase and xanthine oxidase, EC 1.17.3.2, overview [Nishino 2008]
Molecular weight in Homo sapiens: 147782 Da (x * 147782, calculation from sequence of cDNA) [Wright 1993]; 148000 Da (x * 148000, MALDI-TOF) [Godber 2005]
pH optimum in Homo sapiens: 7.4 (assay at) [Taibi 2009, Taibi 2008]
pH range in Homo sapiens: 6-9.2 (trends to increasing activities at higher values) [Wajner 1989]
Temperature optimum in Homo sapiens: 37 °C (assay at) [Taibi 2009, Taibi 2008]
Thermal stability in Homo sapiens: -20 °C (stable up to 10 days) [Wajner 1989]; 4 °C (liver extract: conversion of dehydrogenase to oxidase activity, some loss of activity after 7 days, extract from cerebrellum and cerebral cortex: stable for 7 days) [Wajner 1989]
Crystal structure in Homo sapiens: mutant E803V, decrease in activity towards purine substrates is not due to large conformational change in the mutant protein [Yamaguchi 2007]; crystal structure determination [Wang 2016]
Cloning in Homo sapiens: gene xdh, sequence comparisons and phylogenetic analysis [Wang 2016]
Purification in Homo sapiens: after expression in Escherichia coli [Yamaguchi 2007]; native enzyme partially from mammary gland epithelial cells by gel filtration [Taibi 2008]; purification of native XDH [Wang 2016]
Application in Homo sapiens: medicine (the enzyme inhibitor 4-(5-pyridin-4-yl-1H-[1,2,4]triazol-3-yl) pyridine-2-carbonitrile, i.e. FYX-051, is modified in vivo by N1- and N2-glucuronidation, mainly catalyzed by UDP-glucuronosyltransferase UGT1A9) [Omura 2007]; medicine (xanthine oxidoreductase is activated in a p38 MAP kinase-dependent manner following high tidal volume mechanical ventilation and is involved in resulting increased alveolar cell apoptosis) [Le 2008]; medicine (demonstration of a functional link between xanthine oxidoreductase expression and mammary epithelial cell migration, potential role in enzyme in suppressing breast cancer pathogenesis. Level of xanthine oxidoreductase is markedly reduced in highly invasive mammary tumor cells, and over-expression of enzyme cDNA in cell lines possessing weak expression and high migratory capacity inhibits their migration in vitro) [Fini 2008]; environmental protection (XDHs can find applications in environmental degradation of pollutants like aldehydes and industrial application in nucleoside drugs like ribavirin) [Wang 2016]
Names used in Homo sapiens: xanthine oxidoreductase [Nishino 2008]; XDH [Nishino 2008, Taibi 2009, Taibi 2008, Wang 2016]; XOR [Nishino 2008]; Retinol dehydrogenase [Taibi 2008]

Protein in Arabidopsis thaliana: XDH1 (Q8GUQ8) (isozyme XDH1, expression in Pichia pastoris) [Hesberg 2004]; induction by application of abscisic acid and in water-stressed leaves and roots [Yesbergenova 2005]; XDH1 (Q8GUQ8) [Zarepour 2009, Wang 2016, BRENDA reference 746009, Hofmann 2016, Ma 2016]
Natural substrates and products in Arabidopsis thaliana: hypoxanthine + NAD+ + H2O -> xanthine + NADH + H+ [Zarepour 2009]; XDH can be converted into XO, EC 1.17.3.2, either reversibly by oxidation of the sulfhydryl groups of two conserved cysteine residues. Under physiological conditions the XDH form appears to dominate with 80% over the XO form with 20% [Zarepour 2009]; xanthine + NAD+ + H2O -> urate + NADH + H+ [Zarepour 2009, Wang 2016, BRENDA reference 746009, Hofmann 2016, Ma 2016]; autofluorescent objects (AFOs) formation within mesophyll cells of the mutant plants is a marker for xanthine accumulation with both spatial and temporal resolution, AFOs are highly enriched in xanthine [Hofmann 2016]
Substrates and products in Arabidopsis thaliana: 1-naphthaldehyde + NAD+ + ? -> ? + NADH (27.5% of the activity with xanthine) [Hesberg 2004]; abscisic aldehyde + NAD+ + ? -> ? + NADH (28.9% of the activity with xanthine) [Hesberg 2004]; heptaldehyde + NAD+ + ? -> ? + NADH (12.5% of the activity with xanthine) [Hesberg 2004]; hypoxanthine + NAD+ + H+ + O2- + H2O -> xanthine + NADH + H2O2 (94.7% of the activity with xanthine) [Hesberg 2004]; indole-3-carboxaldehyde + NAD+ + ? -> ? + NADH (31.3% of the activity with xanthine) [Hesberg 2004]; purine + NAD+ + ? -> ? + NADH (10.3% of the activity with xanthine) [Hesberg 2004]; xanthine + NAD+ + H2O -> urate + NADH [Hesberg 2004]; hypoxanthine + O2 + H2O -> xanthine + O2- (product: no production of H2O2) [Yesbergenova 2005]; xanthine + O2 + H2O -> urate + O2- + 2 H+ (product: no production of H2O2) [Yesbergenova 2005]; AtXDH1 is capable of oxidizing NADH with concomitant formation of NAD+ and superoxide, the specific activity of recombinant AtXDH1 with NADH as substrate is about 15times higher than the activity with xanthine accompanied by a doubling in superoxide production and is dependent on sulfurated molybdenum cofactor, overview. FAD is crucial for NADH-based superoxide formation of AtXDH1, whereas the molybdenum cofactor has only little or no influence on the activity, residues E831, R909, E1297, W364, and Y421 are involved [Zarepour 2009]; by an alternative activity, AtXDH1 is capable of oxidizing NADH with concomitant formation of NAD+ and superoxide. In comparison to the specific activity with xanthine as substrate, the specific activity of recombinant AtXDH1 with NADH as substrate is about 15times higher. Each sub-activity is determined by specific conditions such as the availability of substrates and co-substrates, which allows regulation of superoxide production by AtXDH1 [Zarepour 2009]; The enzyme catalyzes the oxidation of purines, pterin and aldehydes with NAD+ or NADP+ as electron acceptor, and in some species can be transformed to xanthine oxidase (EC 1.17.3.2, XOD) capable of utilizing oxygen as the electron acceptor [Wang 2016]; hypoxanthine + NAD+ + 2 H2O -> urate + NADH + H+ [Hofmann 2016, Ma 2016]
Cofactors in Arabidopsis thaliana: NAD+ [Hesberg 2004, Zarepour 2009, Wang 2016, BRENDA reference 746009, Hofmann 2016, Ma 2016]; FAD (a molybdenum-iron-flavoenzyme) [Zarepour 2009]; FAD (a molybdenum-iron-flavoenzyme, activity-to-flavin ratio of 8 with xanthine as substrate and NAD+ as final electron acceptor, recombinant enzyme) [Zarepour 2009]; molybdenum cofactor (C-terminal) [Zarepour 2009]; both NAD+ and NADH compete for the same binding site [Zarepour 2009]; NAD+ (NAD+ inhibits NADH oxidase activity of AtXDH1) [Zarepour 2009]; NADH (suppresses NAD+-dependent xanthine oxidation) [Zarepour 2009]; [2Fe-2S] cluster (two N-terminal non-identical iron-sulfur clusters of the [2Fe-2S]-type) [Zarepour 2009]; FAD (a molybdenum-containing flavoprotein) [Wang 2016]; molybdenum cofactor (a molybdenum-containing flavoprotein) [Wang 2016]; cofactor domain amino acid sequence comparisons, overview. XDH consists of 3 redox center domains, XDH consists of 3 redox center domains, one of which contains 2 distinct iron-sulfur clusters ([2Fe-2S]), another that includes a flavin adenine dinucleotide (FAD), and a third that incorporates a sulfurated molybdenum cofactor (Moco). The [2Fe-2S] domain is more conserved than the Moco domain, and the FAD domain is the least conserved one between different species [Wang 2016]; [2Fe-2S]-center (XDH consists of 3 redox center domains, one of which contains 2 distinct iron-sulfur clusters ([2Fe-2S])) [Wang 2016]
Metals and ions in Arabidopsis thaliana: Molybdenum (superoxide production depends on sulfuration of molybdenum cofactor) [Yesbergenova 2005]; Fe (a molybdenum-iron-flavoenzyme) [Zarepour 2009]; Iron (a molybdenum-iron-flavoenzyme, contains [2Fe-2S] centers) [Zarepour 2009]; Mo (a molybdenum-iron-flavoenzyme) [Zarepour 2009]; Molybdenum (a molybdenum-iron-flavo enzyme, which contains a C-terminal molybdenum cofactor-binding domain of 85 kDa) [Zarepour 2009]; Fe2+ (in the [2Fe-2S] center) [Wang 2016]; Molybdenum (a molybdenum-containing flavoprotein, biosynthesis of sulfurated molybdenum cofactor, overview) [Wang 2016]
Activators (+) in Arabidopsis thaliana: sulfide/dithionite (treatment increases the specific activity of AtXDH1) [Zarepour 2009]
Inhibitors (-) in Arabidopsis thaliana: allopurinol (strong) [Hesberg 2004]; p-hydroxymercuribenzoate (strong) [Hesberg 2004]; potassium cyanide (strong) [Hesberg 2004]; diphenylen iodinium [Yesbergenova 2005]; allopurinol [Zarepour 2009, Ma 2016]; NAD+ inhibits NADH-dependent superoxide formation of AtXDH1 [Zarepour 2009]; NADH (suppresses NAD+-dependent xanthine oxidation) [Zarepour 2009]
Specific activity in Arabidopsis thaliana: 0.044 µmol/min/mg (purified recombinant enzyme, substrate xanthine, pH 8.0) [Zarepour 2009]; 0.65 µmol/min/mg (purified recombinant enzyme, pH 8.0, 25°C) [Zarepour 2009]; 0.702 µmol/min/mg (purified recombinant enzyme, substrate NADH, pH 6.6) [Zarepour 2009]; 1.712 µmol/min/mg (purified recombinant enzyme, in presence of sulfide/dithionite) [Zarepour 2009]
Function in Arabidopsis thaliana: mammalian XOR exists in two interconvertible forms, the xanthine dehydrogenase, XDH, form and the xanthine oxidase, XO, form. The primary gene product is XDH, which can be converted into XO [Zarepour 2009]; physiological function (xanthine oxidoreductase is a ubiquitous molybdenum-iron-flavo enzyme with a central role in purine catabolism where it catalyzes the oxidation of hypoxanthine to xanthine and of xanthine to uric acid) [Zarepour 2009]; physiological function (AtXDH1 is a key enzyme in purine degradation where it oxidizes hypoxanthine to xanthine and xanthine to uric acid) [Zarepour 2009]; evolution (XDHs are widely distributed in all eukarya, bacteria and archaea domains, phylogenetic analysis) [Wang 2016]; the Arabidopsis thaliana XDH cannot be converted to oxidase form by neither proteolytic cleavage nor oxidation of specific cysteine residues [Wang 2016]; physiological function (XDHs play significant roles in various cellular processes, including purine catabolism and production of reactive oxygen species (ROS) and nitric oxide (NO) in both physiological and pathological contexts) [Wang 2016]; malfunction (dysfunction of purine degradation is a result of knocking down the key enzyme xanthine dehydrogenase, leading to severely reduced survival of Arabidopsis thaliana under progressive drought conditions and to significantly decreased tolerance to superoxide-mediated oxidative stress. The enhanced stress sensitivity of the knockdown mutants likely results from defective stress responses, because the drought-induced accumulation of the cellular protectant proline is compromised in the knockdown plants, which also show lower mRNA levels of P5CS1, the gene encoding the rate-limiting enzyme for proline biosynthesis, DELTA1-pyrroline-5-carboxylate synthase 1) [BRENDA reference 746009]; physiological function (role for purine metabolites in stress responses, supporting the possible contribution of purine degradation to plant acclimation to changing environments, overview) [BRENDA reference 746009]; malfunction (the powdery mildew fungus Golovinomyces cichoracearum triggers defense responses in Arabidopsis mediated by the R gene RPW8.2. In a screen for mutants defective in RPW8.2-related resistance to powdery mildew, three plants with point mutations in xanthine dehydrogenase 1 (XDH1), including two that alter residues strictly conserved among xanthine dehydrogenases. The mutants show impaired resistance to powdery mildew and accumulate less H2O2 in the haustorial complex in epidermal cells invaded by the fungus. These point mutations decrease the activity of recombinant XDH1 proteins, in terms of both dehydrogenase activity and ROS production. Xanthine accumulation in the mutants is further induced by pathogen inoculation due to increased purine catabolism (mediated at least in part by XDH1) upon infection. Feeding uric acid suppressed the H2O2 accumulation normally observed in mesophyll cells of infected xdh1 mutant plants) [Hofmann 2016]
Function in Arabidopsis thaliana: metabolism (dual and opposing roles of XDH1 in reactive oxygen species metabolism, detailed overview) [Hofmann 2016, Ma 2016]; physiological function (plant xanthine dehydrogenases do not undergo a posttranslational modification, las in mammals becoming xanthine oxidases, which use O2 as electron acceptor to produce reactive oxygen species. Plant enzymes appear capable of using both O2 and NAD+ as electron acceptors, as well as of producing high levels of ROS. In leaf mesophyll cells, XDH1 carries out xanthine dehydrogenase activity to produce uric acid in local and systemic tissues to scavenge H2O2 from stressed chloroplasts, thereby protecting plants from stress-induced oxidative damage. XDH1-derived uric acid is essential for removing H2O2 from stressed chloroplasts in leaf mesophyll cells. XDH1 plays spatially specified dual and opposing roles in modulation of ROS metabolism during defense responses in Arabidopsis thaliana as xanthine dehydrogenase and as xanthine oxidase, EC 1.17.3.2. XDH1 is required for scavenging age-dependent and pathogen-induced H2O2 in chloroplasts. XDH1 activity appears to be important for RPW8.2-mediated powdery mildew resistance. XDH1 appears to be an important tool allowing plants to harness and direct the power of ROS) [Hofmann 2016]; malfunction (RNAi silencing of XDH1 in ecotype Col-0 results in autofluorescent object formation and infiltration of allopurinol, an inhibitor of XDH. drf1 Mutants contain missense mutations in XDH1, whole-cell and haustorial complex-confined H2O2 is significantly reduced in the mutants compared with the parental line) [Ma 2016]; physiological function (in leaf mesophyll cells, XDH1 carries out xanthine dehydrogenase activity to produce uric acid in local and systemic tissues to scavenge H2O2 from stressed chloroplasts, thereby protecting plants from stress-induced oxidative damage. XDH1-derived uric acid is essential for removing H2O2 from stressed chloroplasts in leaf mesophyll cells. XDH1 plays spatially specified dual and opposing roles in modulation of ROS metabolism during defense responses in Arabidopsis thaliana as xanthine dehydrogenase and as xanthine oxidase, EC 1.17.3.2. XDH1 is required for scavenging age-dependent and pathogen-induced H2O2 in chloroplasts. XDH1 plays opposing roles in H2O2 metabolism in Golovinomyces cichoracearum GcUCSC1 haustorium-affected epidermal and mesophyll cells. XDH1-derived H2O2 is also required for RPW8-dependent and -independent basal resistance) [Ma 2016]
Localisation in Arabidopsis thaliana: chloroplast [Hofmann 2016, Ma 2016]
Source tissue in Arabidopsis thaliana: leaf (cold stress causes decrease, desiccation and senesence cause strong increase in activity) [Hesberg 2004]; epidermal cell [Hofmann 2016]; mesophyll cell [Hofmann 2016, Ma 2016]; epidermal cell (XDH1 is expressed in epidermal cells albeit at relatively lower levels compared with mesophyll cells) [Ma 2016]; leaf [Ma 2016]
Post-translational modification in Arabidopsis thaliana: flavoprotein [Zarepour 2009]
Variants in Arabidopsis thaliana: T-DNA insertion mutant, loss of superoxide producing activity [Yesbergenova 2005]; E1297A (site-directed mutagenis) [Zarepour 2009]; E831A (site-directed mutagenis) [Zarepour 2009]; R909A (site-directed mutagenis) [Zarepour 2009]; W364A (site-directed mutagenis) [Zarepour 2009]; Y421A (site-directed mutagenis) [Zarepour 2009]; generation of XDH-knockdown mutants, analysis of compromised drought-stress responses of proline biosynthesis in Arabidopsis thaliana XDH-knockdown mutants, phenotype, overview [BRENDA reference 746009]; the powdery mildew fungus Golovinomyces cichoracearum triggers defense responses in Arabidopsis mediated by the R gene RPW8.2. In a screen for mutants defective in RPW8.2-related resistance to powdery mildew, three plants with point mutations in xanthine dehydrogenase 1 (XDH1), including two that alter residues strictly conserved among xanthine dehydrogenases. The mutants show impaired resistance to powdery mildew and accumulate less H2O2 in the haustorial complex in epidermal cells invaded by the fungus. These point mutations decrease the activity of recombinant XDH1 proteins, in terms of both dehydrogenase activity and ROS production [Hofmann 2016]; G48D (naturally occuring mutation, drf mutant, missense mutation G143A, i.e. drf1-1 or xdh1-3) [Ma 2016]; G48D/R941Q/T1061I (naturally occuring mutation, identification of 15 potential drf mutants, drf1 mutants contain missense mutations in XDH1, the mutant phenotypes cosegregate with a single missense mutation G143A. Targeted sequencing of XDH1 revealed missense mutations G2822A (resulting in R941Q) and C3182T (resulting in T1061I) in the remaining two mutants, respectively. Identification of a knockout mutant GK-049D04, i.e. xdh1-2, and of knockdown allele in SALK_148364 where a T-DNA is inserted in the 11th intron of XDH1, i.e. xdh1-1. Defense phenotypes of drf mutants, general phenotypes, overview. The loss-of-function single and double mutant lines for atrobhD and atrbohF and the eds1-2 null allele in the Col-0 background are crossed with xdh1-2 to make xdh1 rbohD and xdh1 rbohF, xdh1 eds1 double, and xdh1 rbohD rbohF triple mutant lines) [Ma 2016]; R941Q (naturally occuring mutation, drf mutant, missense mutation G2822A, i.e. drf1-2 or xdh1-4) [Ma 2016]; T1061I (naturally occuring mutation, drf mutant, missense mutation C3182T, i.e. drf1-3 or xdh1-5) [Ma 2016]
Subunits in Arabidopsis thaliana: dimer (2 * 150000, SDS-PAGE) [Hesberg 2004]; homodimer (composed of two identical subunits of about 145 kDa, each being subdivided into three domains: a N-terminal iron-sulfur-binding domain of 20 kDa, a 40 kDa domain harboring a FAD-binding site, and a C-terminal molybdenum cofactor-binding domain of 85 kDa) [Zarepour 2009]; homodimer (the enzyme exists as (alpha)2 form) [Wang 2016]
Molecular weight in Arabidopsis thaliana: 150000 Da (2 * 150000, SDS-PAGE) [Hesberg 2004]; 270000-300000 Da (gel filtration) [Hesberg 2004]
pH optimum in Arabidopsis thaliana: 6.6 (substrate NADH) [Zarepour 2009]; 8 (assay at) [Zarepour 2009]; 8 (substrate xanthine) [Zarepour 2009]
pH range in Arabidopsis thaliana: 8-8.5 [Hesberg 2004]; 6.6-8 [Zarepour 2009]
Temperature optimum in Arabidopsis thaliana: 25 °C (assay at) [Zarepour 2009]

References:
[Bruguera 1988] Bruguera, P.; Lopez-Cabrera, A.; Canela, E.I. Kinetic mechanism of chicken liver xanthine dehydrogenase (1988), Biochem. J., 249, 171-178.
[Wajner 1988] Wajner, M.; Harkness, R.A. Distribution of xanthine dehydrogenase and oxidase activities in human and rabbit tissues (1988), Biochem. Soc. Trans., 16, 358-359.
[Wajner 1989] Wajner, M.; Harkness, R.A. Distribution of xanthine dehydrogenase and oxidase activities in human and rabbit tissues (1989), Biochim. Biophys. Acta, 991, 79-84.
[Irie 1984] Irie, S. Subunit constitution of electrophoretically purified xanthine dehydrogenase of avian liver (1984), J. Biochem., 95, 405-412.
[Schopfer 1988] Schopfer, L.M.; Massey, V.; Nishino, T. Rapid reaction studies on the reduction and oxidation of chicken liver xanthine dehydrogenase by the xanthine/urate and NAD/NADH couples (1988), J. Biol. Chem., 263, 13528-13538.
[Rajagopalan 1967] Rajagopalan, K.V.; Handler, P. Purification and properties of chicken liver xanthine dehydrogenase (1967), J. Biol. Chem., 242, 4097-4107.
[Della Corte 1972] Della Corte, E.; Stirpe, F. The regulation of rat liver xanthine oxidase. Involvement of thiol groups in the conversion of the enzyme activity from dehydrogenase (type D) into oxidase (type O) and purification of the enzyme (1972), Biochem. J., 126, 739-745.
[Wright 1993] Wright, R.M.; Vaitaitis, G.M.; Wilson, C.M.; Repine, T.B.; Terada, L.S.; Repine, J.E. cDNA cloning, characterization, and tissue-specific expression of human xanthine dehydrogenase/xanthine oxidase (1993), Proc. Natl. Acad. Sci. USA, 90, 10690-10694.
[Coolbear 1981] Coolbear, K.P.; Herzberg, G.R.; Brosnan, J.T. Xanthine dehydrogenase in chicken liver: Its subcelluar localization ant its possible role on gluconeogenesis from amino acids (1981), Biochem. Soc. Trans., 9, 394-395.
[Tramper 1979] Tramper, J.; Angelino, S.A.G.F.; Muller, F.; van der Plas, H.C. Kinetics and stability of immobilized chicken liver xanthine dehydrogenase (1979), Biotechnol. Bioeng., 21, 1767-1786.
[Hesberg 2004] Hesberg, C.; Hansch, R.; Mendel, R.R.; Bittner, F. Tandem orientation of duplicated xanthine dehydrogenase genes from Arabidopsis thaliana: differential gene expression and enzyme activities (2004), J. Biol. Chem., 279, 13547-13554.
[Benboubetra 2004] Benboubetra, M.; Baghiani, A.; Atmani, D.; Harrison, R. Physicochemical and kinetic properties of purified sheep's milk xanthine oxidoreductase (2004), J. Dairy Sci., 87, 1580-1584.
[Yesbergenova 2005] Yesbergenova, Z.; Yang, G.; Oron, E.; Soffer, D.; Fluhr, R.; Sagi, M. The plant Mo-hydroxylases aldehyde oxidase and xanthine dehydrogenase have distinct reactive oxygen species signatures and are induced by drought and abscisic acid (2005), Plant J., 42, 862-876.
[Godber 2005] Godber, B.L.; Schwarz, G.; Mendel, R.R.; Lowe, D.J.; Bray, R.C.; Eisenthal, R.; Harrison, R. Molecular characterization of human xanthine oxidoreductase: the enzyme is grossly deficient in molybdenum and substantially deficient in iron-sulphur centres (2005), Biochem. J., 388, 501-508.
[Yamaguchi 2007] Yamaguchi, Y.; Matsumura, T.; Ichida, K.; Okamoto, K.; Nishino, T. Human Xanthine oxidase changes its substrate specificity to aldehyde oxidase type upon mutation of amino acid residues in the active site: roles of active site residues in binding and activation of purine substrate (2007), J. Biochem., 141, 513-524.
[Omura 2007] Omura, K.; Nakazawa, T.; Sato, T.; Iwanaga, T.; Nagata, O. Characterization of N-glucuronidation of 4-(5-pyridin-4-yl-1H-[1,2,4]triazol-3-yl) pyridine-2-carbonitrile (FYX-051): a new xanthine oxidoreductase inhibitor (2007), Drug Metab. Dispos., 35, 2143-2148.
[Le 2008] Le, A.; Damico, R.; Damarla, M.; Boueiz, A.; Pae, H.H.; Skirball, J.; Hasan, E.; Peng, X.; Chesley, A.; Crow, M.T.; Reddy, S.P.; Tuder, R.M.; Hassoun, P.M. Alveolar cell apoptosis is dependent on p38-MAPK-mediated activation of xanthine oxidoreductase in ventilator-induced lung injury (2008), J. Appl. Physiol., 105, 1282-1290.
[Fini 2008] Fini, M.A.; Orchard-Webb, D.; Kosmider, B.; Amon, J.D.; Kelland, R.; Shibao, G.; Wright, R.M. Migratory activity of human breast cancer cells is modulated by differential expression of xanthine oxidoreductase (2008), J. Cell. Biochem., 1005, 1008-1026.
[Khobragade 2008] Khobragade, C.N.; Bodade, R.G.; Shinde, M.S.; Jaju, D.R.; Bhosle, R.B.; Dawane, B.S. Microbial and xanthine dehydrogenase inhibitory activity of some flavones (2008), J. Enzyme Inhib. Med. Chem., 23, 341-346.
[Carro 2009a] Carro, M.D.; Falkenstein, E.; Radke, W.J.; Klandorf, H. Effects of allopurinol on uric acid concentrations, xanthine oxidoreductase activity and oxidative stress in broiler chickens (2009), Comp. Biochem. Physiol. C, 151, 12-17.
[Nishino 2008] Nishino, T.; Okamoto, K.; Eger, B.T.; Pai, E.F.; Nishino, T. Mammalian xanthine oxidoreductase - mechanism of transition from xanthine dehydrogenase to xanthine oxidase (2008), FEBS J., 275, 3278-3289.
[Taibi 2009] Taibi, G.; Carruba, G.; Miceli, V.; Cocciadiferro, L.; Nicotra, C.M. Estradiol decreases xanthine dehydrogenase enzyme activity and protein expression in non-tumorigenic and malignant human mammary epithelial cells (2009), J. Cell. Biochem., 108, 688-692.
[Taibi 2008] Taibi, G.; Di Gaudio, F.; Nicotra, C.M. Xanthine dehydrogenase processes retinol to retinoic acid in human mammary epithelial cells (2008), J. Enzyme Inhib. Med. Chem., 23, 317-327.
[Zarepour 2009] Zarepour, M.; Kaspari, K.; Stagge, S.; Rethmeier, R.; Mendel, R.R.; Bittner, F. Xanthine dehydrogenase AtXDH1 from Arabidopsis thaliana is a potent producer of superoxide anions via its NADH oxidase activity (2009), Plant Mol. Biol., 72, 301-310.
[Carro 2009b] Carro, M.D.; Falkenstein, E.; Blemings, K.P.; Klandorf, H. Determination of xanthine oxidoreductase activity in broilers: effect of pH and temperature of the assay and distribution in tissues (2009), Poult. Sci., 88, 2406-2414.
[Settle 2012] Settle, T.; Carro, M.D.; Falkenstein, E.; Radke, W.; Klandorf, H. The effects of allopurinol, uric acid, and inosine administration on xanthine oxidoreductase activity and uric acid concentrations in broilers (2012), Poult. Sci., 91, 2895-2903.
[Wang 2016] Wang, C.H.; Zhang, C.; Xing, X.H. Xanthine dehydrogenase an old enzyme with new knowledge and prospects (2016), Bioengineered, 7, 395-405 .
[BRENDA reference 746009] BRENDA reference 746009 
[Hofmann 2016] Hofmann, N. Opposing functions for plant xanthine dehydrogenase in response to powdery mildew infection production and scavenging of reactive oxygen species (2016), Plant Cell, 28, 1001 .
[Ma 2016] Ma, X.; Wang, W.; Bittner, F.; Schmidt, N.; Berkey, R.; Zhang, L.; King, H.; Zhang, Y.; Feng, J.; Wen, Y.; Tan, L.; Li, Y.; Zhang, Q.; Deng, Z.; Xiong, X.; Xiao, S. Dual and opposing roles of xanthine dehydrogenase in defense-associated reactive oxygen species metabolism in Arabidopsis (2016), Plant Cell, 28, 1108-1126 .